HABP4: innate immunity interactions
Curated in InnateDB. Organism: Homo sapiens.

Phosphorylation of HABP4 by PRKCD (phosphorylation reaction; PRKCD as enzyme, HABP4 as enzyme target). protein kinase assay, lymphoma cell line, PMID 14699138
Phosphorylation of HABP4 by PRKCQ (phosphorylation reaction; PRKCQ as enzyme, HABP4 as enzyme target). protein kinase assay, lymphoma cell line, PMID 14699138
Phosphorylation of HABP4 by PRKCZ (phosphorylation reaction; PRKCZ as enzyme, HABP4 as enzyme target). protein kinase assay, lymphoma cell line, PMID 14699138